# hsa-miR-493-5p

Organism: Homo sapiens
Source: miRTarBase
Content: experimentally tested microRNA to target interactions; genes are those of the organism named

Repressed targets with strong evidence (7):
- ANKRD17 (ankyrin repeat domain 17): Luciferase reporter assay, qRT-PCR (site UUAGAAUGGCAAAUAAAUGUACAA); PMID 37178193
- ATG14 (autophagy related 14): Luciferase reporter assay, Western blotting (site AAUGAGAGAGGCAUUAUGUACAA); PMID 34055628
- FUT4 (fucosyltransferase 4): Luciferase reporter assay, qRT-PCR, Western blot; PMID 27375041
- GOLM1 (golgi membrane protein 1): Luciferase reporter assay, qRT-PCR, Western blot; PMID 28419971
- RHOC (ras homolog family member C): In situ hybridization, qRT-PCR, Western blot; PMID 26730339
- SNHG1 (small nucleolar RNA host gene 1): Luciferase reporter assay, Western blotting (site UGUGGUCUGGGUGAAUGUACAC); PMID 34055628
- ZEB2 (zinc finger E-box binding homeobox 2): Luciferase reporter assay, Western blotting, qRT-PCR; PMID 32463882

Weak evidence from HITS-CLIP, PMID 21572407 (1):
- SLC25A12 (solute carrier family 25 member 12)

Weak evidence from HITS-CLIP, PMID 23313552 (6):
- L1CAM (L1 cell adhesion molecule)
- PDPK1 (3-phosphoinositide dependent protein kinase 1)
- WAC (WW domain containing adaptor with coiled-coil)
- WDR3 (WD repeat domain 3)
- ZMIZ1 (zinc finger MIZ-type containing 1)
- ZNF107 (zinc finger protein 107)

Weak evidence from HITS-CLIP, PMID 23706177 (2):
GNAT1, OLR1

Weak evidence from HITS-CLIP, PMID 23824327 (14):
CFHR5 EPHX4 GEMIN6 GRIK3 JAG2 LHFPL6 MOSMO NDUFS1 NUDT3 PTPRF RAB3IP RPH3A ZDHHC15 ZNF550

Weak evidence from HITS-CLIP, PMID 24374217 (22):
- SARAF (store-operated calcium entry associated regulatory factor)
- FNIP1 (folliculin interacting protein 1)
- ZDBF2 (zinc finger DBF-type containing 2)
- PCSK1 (proprotein convertase subtilisin/kexin type 1)
- SPOPL (speckle type BTB/POZ protein like)
- FOS (Fos proto-oncogene, AP-1 transcription factor subunit)
- MTRNR2L2 (MT-RNR2 like 2 (pseudogene))
- ANKRD52 (ankyrin repeat domain 52)
- ARHGAP5 (Rho GTPase activating protein 5)
- TBC1D5 (TBC1 domain family member 5)
- PWWP2A (PWWP domain containing 2A)
- USP2 (ubiquitin specific peptidase 2)
- AGTPBP1 (ATP/GTP binding carboxypeptidase 1)
- SOCS5 (suppressor of cytokine signaling 5)
- DNAJB9 (DnaJ heat shock protein family (Hsp40) member B9)
- TRIM2 (tripartite motif containing 2)
- SYT4 (synaptotagmin 4)
- ACTB (actin beta)
- SF3B1 (splicing factor 3b subunit 1)
- RAB21 (RAB21, member RAS oncogene family)
- CDK14 (cyclin dependent kinase 14)
- HIP1R (huntingtin interacting protein 1 related)

Weak evidence from HITS-CLIP, PMID 24906430 (1):
- BDH1 (3-hydroxybutyrate dehydrogenase 1)

Weak evidence from HITS-CLIP, PMID 27418678 (2):
- USP28 (ubiquitin specific peptidase 28)
- SLC44A1 (solute carrier family 44 member 1)

Weak evidence from PAR-CLIP, HITS-CLIP, PMID 21572407 (1):
- ATP7A (ATPase copper transporting alpha)

Weak evidence from PAR-CLIP, PMID 20371350 (7):
- TRIM13 (tripartite motif containing 13)
- RBM23 (RNA binding motif protein 23)
- JADE3 (jade family PHD finger 3)
- SMARCA5 (SNF2 related chromatin remodeling ATPase 5)
- SPRING1 (SREBF pathway regulator in golgi 1)
- GPR141 (G protein-coupled receptor 141)
- TRA2B (transformer 2 beta homolog)

Weak evidence from PAR-CLIP, PMID 21572407 (17):
FREM2 HMGN3 CHMP2B KLHL15 DEPDC1 FOXL1 FASTKD4 NUCLEOLIN SRSF10 SCAMP2 CITED2 MBNL3 RPS3 EIF2B1 VEZF1 LMNB2 ATP5MK

Weak evidence from PAR-CLIP, PMID 22012620 (6):
- CCN2 (cellular communication network factor 2)
- IL12RB2 (interleukin 12 receptor subunit beta 2)
- MYO10 (myosin X)
- RAD23B (RAD23 nucleotide excision repair protein B)
- TMPRSS12 (transmembrane serine protease 12)
- TOP1MT (DNA topoisomerase I mitochondrial)

Weak evidence from PAR-CLIP, PMID 22100165 (2):
- RSF1 (remodeling and spacing factor 1)
- SMC3 (structural maintenance of chromosomes 3)

Weak evidence from PAR-CLIP, PMID 23446348 (15):
- GTF2H1 (general transcription factor IIH subunit 1)
- EFHC1 (EF-hand domain containing 1)
- HMGXB4 (HMG-box containing 4)
- DDX55 (DEAD-box helicase 55)
- SULT1B1 (sulfotransferase family 1B member 1)
- ANP32B (acidic nuclear phosphoprotein 32 family member B)
- PCGF2 (polycomb group ring finger 2)
- LSM14A (LSM14A mRNA processing body assembly factor)
- SP4 (Sp4 transcription factor)
- HMGA2 (high mobility group AT-hook 2)
- KCNJ6 (potassium inwardly rectifying channel subfamily J member 6)
- STN1 (STN1 subunit of CST complex)
- FBXL3 (F-box and leucine rich repeat protein 3)
- EVI5 (ecotropic viral integration site 5)
- CALM2 (calmodulin 2)

Weak evidence from PAR-CLIP, PMID 23592263 (14):
CDKN1A, CES3, CKS2, FHL2, HAT1, MRPS21, MT2A, PCGF3, RAB5C, RTL8A, SCD, TDG, TSC22D2, UBE2G1

Weak evidence from PAR-CLIP, PMID 24398324 (1):
MAP7

Weak evidence from PAR-CLIP, PMID 27292025 (1):
PRRC2C
